The Channel-forming Oligoeser Bolaamphiphile (Bolaamphiphile) Family (TC 1.D.34)
============================================================

Transporter Classification Database family. Class 1: Channels/Pores; subclass 1.D: Non-Ribosomally Synthesized Channels.

The Channel-forming Oligoeser Bolaamphiphile (Bolaamphiphile) Family An extensive class of oligoester bolaamphiphiles form ion-conducting channels in membranes. Some of these exhibit complex conductance behaviors (Fyles 2013).